Glycan: Lacto-N-biose
KEGG glycan G00284
Also called: (Gal)1 (GlcNAc)1

[Properties]
* Mass: 383.4
* Composition: (Gal)1 (GlcNAc)1

[Reactions]
* Lacto-N-biose + Orthophosphate <=> alpha-D-Galactose 1-phosphate + N-Acetyl-D-glucosamine (R06057, EC 2.4.1.211)
* Lc4 + H2O <=> Lacto-N-biose + Lactose (R06116, EC 3.2.1.140)

[Comment]
* Same as: C06372

[Cross-references]
* CCSD
* :
* 109
* 140
* 2222
* 2250
* 2272
* 2274
* 2278
* 2279
* 3250
* 3268
* 3270
* 3273
* 3278
* 3282
* 3290
* 4478
* 5691
* 10074
* 12995
* 13772
* 14148
* 14209
* 16592
* 23698
* 25621
* 25890
* 30500
* 32368
* 33139
* 33140
* 33165
* 34709
* 35760
* 35972
* 36054
* 36814
* 38669
* 39857
* 40822
* 40955
* 41624
* 41681
* 42751
* 43988
* 44309
* 44787
* 46783
* 46786
* 47074
* 47683
* 49261
* 49335
* GlyTouCan:
* G04616ST
* JCGGDB:
* JCGG-STR001520

[References]
* Previato JO et al. Structural characterization of the major glycosylphosphatidylinositol membrane-anchored glycoprotein from epimastigote forms of Trypanosoma cruzi Y-strain. J Biol Chem 270:7241-50 (1995) PMID:7706263
* Wu AM. Carbohydrate structural units in glycoproteins and polysaccharides as important ligands for Gal and GalNAc reactive lectins. J Biomed Sci 10:676-88 (2003) PMID:14631106
